Pathway figure: Suppression of WRKY44 by GIGANTEA-miR172 Pathway Is Involved in Drought Response of Arabidopsis thaliana
Paper: The Suppression of WRKY44 by GIGANTEA-miR172 Pathway Is Involved in Drought Response of Arabidopsis thaliana . Yingying Han, et al. PLoS One. 2013;8(11):e73541. PMC3819348, Figure 10
Text mining of the figure suggests these Homo sapiens genes: GNAO1, GNAI1, GNAZ, GNAI2, GNAT2, TOE1, GNAT3, GNAI3, CD302, GNAT1

Caption: SD, short day; LD, long day;→, up-regulated; ┥, down-regulated;<->, interact at protein level.
